# ATP:pyridoxine 5'-phosphotransferase
KEGG reaction R01909

Equation:
ATP + Pyridoxine <=> ADP + Pyridoxine phosphate

Compounds:
* ATP (C00002, C10H16N5O13P3)
* ADP (C00008, C10H15N5O10P2)
* Pyridoxine (C00314, C8H11NO3)
* Pyridoxine phosphate (C00627, C8H12NO6P)

Substrate-product pairs:
* ATP / ADP (RC00002)
* Pyridoxine / Pyridoxine phosphate (RC00017)

Pathways:
* Vitamin B6 metabolism (map00750)
* Metabolic pathways (map01100)
* Biosynthesis of cofactors (map01240)

Enzymes:
* pyridoxal kinase (EC 2.7.1.35)

Orthologs:
* pyridoxine kinase (pdxK, pdxY, K00868): human PDXK; budding yeast BUD16, BUD17; Arabidopsis SOS4; E. coli pdxY, pdxK

Cross-references:
* RHEA: 25111
